5-Amino-4-chloro-2-(2,3-dihydroxyphenyl)-3(2H)-pyridazinone
KEGG compound C04798
Also called: Chloridazon catechol; 5-Amino-4-chloro-2-(2',3'-dihydroxyphenyl)-3(2H)-pyridazinone

[Properties]
- Formula: C10H8ClN3O3
- Exact mass: 253.0254
- Mol weight: 253.6418

[Reactions]
- 5-Amino-4-chloro-2-(2,3-dihydroxyphenyl)-3(2H)-pyridazinone + Oxygen <=> 5-Amino-4-chloro-2-(5-hydroxymuconoyl)-3(2H)-pyridazinone (R04602, EC 1.13.11.36)

[Cross-references]
- PubChem: 7360
- ChEBI: 17147
- 3DMET: B00747
- NIKKAJI: J2.753.649B
